O1a-O7x:*-C7x:C1b-C1x; O1a-O7x:*-C7x:C1y-C1y
KEGG reaction class RC01625 (atom-type changes at the reaction centre, the different atoms and the matched atoms)

Substrate-product pairs:
Senecionine / Retronecine

Reactions:
Retronecine + 2 L-Isoleucine <=> Senecionine (R06726)

Pathways:
Tropane, piperidine and pyridine alkaloid biosynthesis (rn00960)
Biosynthesis of secondary metabolites (rn01110)
